Organism: Pseudomonas aeruginosa PAO1
Location: Cytoplasmic
General function: oxidation-reduction process
Specific function: oxidoreductase activity

Protein: probable oxidoreductase (PA1739)